2-amino-5,6-dihydro-6-methyl-4H-1,3-thiazine
Ovis aries, Comparative Toxicogenomics Database, MeSH C093124

Interactions in context:
- 2-amino-5,6-dihydro-6-methyl-4H-1,3-thiazine binds to and results in decreased activity of NOS2 protein (PMID 9421461)
